Curated chemical-gene interactions, Comparative Toxicogenomics Database
Organism: Pusa sibirica

The compound binds to protein:
- NR1I3 (PMID 23015691)

The compound results in increased expression of mRNA:
- NR1I3 (PMID 16929008)

Interactions in context:
- the compound promotes the reaction [NR1I3 protein binds to NCOA1 protein] (PMID 23015691)

Compound: 6-(4-chlorophenyl)imidazo(2,1-b)(1,3)thiazole-5-carbaldehyde O-(3,4-dichlorobenzyl)oxime (MeSH C475093)
